3-oxocholest-4-en-26-oyl-CoA (cpd23998) in ModelSEED biochemistry

formula C48H72N7O18P3S, charge -4, mass 1163.0; SMILES C[C@H](CCC[C@H](C)C(=O)SCCNC(=O)CCNC(=O)[C@H](O)C(C)(C)COP(=O)([O-])OP(=O)([O-])OC[C@H]1O[C@@H](n2cnc3c(N)ncnc32)[C@H](O)[C@@H]1OP(=O)([O-])[O-])[C@H]1CC[C@H]2[C@@H]3CCC4=CC(=O)CC[C@]4(C)[C@H]3CC[C@]12C; InChIKey QHTNQHCVKNUPEI-ZAXAEIALSA-J

Synonyms: (25S)-3-oxocholest-4-en-26-oyl-CoA; (25S)-cholest-4-en-3-one-26-oyl-CoA; cholest-4-en-3-one-26-oyl-CoA

MetaCyc CPD-13691

Formed in:
- ATP + CoA + 3-oxocholest-4-en-26-oate <=> PPi + AMP + 3-oxocholest-4-en-26-oyl-CoA (rxn23118, EC 6.2.1.3, 6.2.1.42)
Consumed in:
- Acceptor + 3-oxocholest-4-en-26-oyl-CoA <=> 3-oxocholest-4,24-dien-26-oyl-CoA + Donor-H2 (rxn23119, EC 1.3.99.-)
- 3-oxocholest-4-en-26-oyl-CoA <=> (25R)-3-oxocholest-4-en-26-oyl-CoA (rxn42714)